Automatic matches of the figure's words to Homo sapiens gene names (unchecked): SIRT1, PC, PCK1
Automatic matches of the figure's words to Mus musculus gene names (unchecked): ac, Sirt1, pc, Pck1

Caption: A “triple-switch” (transcription of PCK1, acetylation of Pck1p and allosteric modification of PC) in the gluconeogenesis pathway controls prompt adaptation of a metabolic flux to energy status in yeast (A) and humans (B). The change of metabolic flux also mediates extension of chronological longevity under water starvation in yeast cells. ACS, acetyl-coenzyme A synthetase. AceCS1, acetyl-coenzyme A synthetase 1. PC, pyruvate carboxylase. Solid lines indicate the paths that have been proved by previous and the present study; dashed lines indicate those paths that were hypothesized as part of the present study.
Paper: Protein Acetylation Microarray Reveals NuA4 Controls Key Metabolic Target Regulating Gluconeogenesis. Yu-yi Lin, et al. Cell. ;136(6):1073-1084. PMC2696288, F7
Pathway figure: Protein Acetylation Microarray Reveals NuA4 Controls Key Metabolic Target Regulating Gluconeogenesis
